Data on one enzyme class from the literature (BRENDA) (part 1 of 2)
Reaction: GTP + H2O = GDP + phosphate

Reaction and mechanism:
- GTP + H2O = GDP + phosphate (mechanism); Homo sapiens [Brannstrom 2003]

Natural substrates and products:
- enzyme FtsZDr acts as a GTPase exhibiting polymerization/depolymerization dynamics in vitro and FtsZ ring formation in vivo; Deinococcus radiodurans [Modi 2014]
- GTP + H2O -> GDP + phosphate; Bos taurus, Sus scrofa, Gallus gallus, Saccharomyces cerevisiae, Rattus norvegicus, Mus musculus, Ovis aries, Deinococcus radiodurans, Homo sapiens, Escherichia coli, Escherichia coli BW25113 [Monasterio 1987, Caplow 1990, Burns 1991, Roychowdhury 1994, Perez-Ramirez 1994a, Perez-Ramirez 1994b, Sage 1995, Mejillano 1996, Soto 1996, Best 1996, Banerjee 1997, Tian 1999, Roychowdhury 1999, Nakajima 2012, Geyer 2015, Modi 2014, Bailey 2016, Lindstroem 2018, Yang 2017]
- GTP + H2O -> GDP + phosphate (GTP-binding proteins from the tubulin family, including alpha,beta-tubulin are key components of the cytoskeleton and play central roles in chromosome segregation and cell division. The nucleotide switch of alpha,beta-tubulin is triggered by GTP hydrolysis and regulates microtubule assembly dynamics. Unassembled tubulin-GTP is in the inactive, curved conformation as in tubulin-GDP rings, and is driven into the straight microtubule conformation by the assembly contacts. Binding of the GTP gamma-phosphate only lowers the free energy difference between the curved and straight forms); Rattus norvegicus, Bos taurus [Buey 2006]
- GTP + H2O => GDP + phosphate; Bos taurus, Ovis aries, Mus musculus, Capra hircus, Bacillus thuringiensis, Escherichia coli, Mycobacterium tuberculosis [Wang 2007, Layden 2008, Xi 2006, Gupta 2006, Srivastava 2007, Tang 2007, Thakur 2006]

Substrates and products:
- ATP, UTP and CTP are no substrates; Bos taurus [Monasterio 1987]
- GTP binding to the alpha occurs in the dimerization region between the alpha and beta monomers and remains unhydrolyzed. This is called the non-exchangeable site or N-site. GTP binding to beta-tubulin sits at the interface between two dimers within the protofilament, the longitudinal lattice of tubulin dimers running parallel to the microtubule filament long axis. Tubulin controls microtubule dynamics, analysis of GTP hydrolysis on reconstructed microtubules, mechanism, overview. GTP binding to the beta tubulin is hydrolyzable and this site is called the exchangeable site or E-site. Hydrolysis of GTP at the E-site is required for microtubule dynamic instability. GTP hydrolysis leads to the compaction of the lattice around the interdimer longitudinal interface sandwiching the E-site nucleotide. This compaction in turn results in a conformational rearrangement in all alpha-tubulin monomers corresponding to a small rotation of the intermediate domain and C-terminal H11-H12 helices with respect to the N-terminal domain in alpha-tubulin. Additionally, helix H8 from alpha-tubulin is also distorted in the GDP-state. The hydrolysis is immediate, but the probability of hydrolysis within a certain time is increased when the next dimer binds. Such catalysis leads to a situation where dimers at the end of the filament typically have GTP, and are in a non-compacted, straight conformation. This is called the GTP cap. Dimers within the body of the filament are typically in the GDP-state and prefer to be in the compacted, bent conformation. Due to binding to neighbors, the GDP dimers cannot compact and are held straight. Thus, GDP dimers in the body are in a high potential energy state, spring-loaded to compact whenever constraints are relaxed. The purpose of the GTPase is to force dimers within the body into this spring-loaded state. When the dimers at the top are lost or hydrolyzed stochastically, the end cap loses coherence and the entire microtubule bends back to relax the dimers to their lowest energy state. The longitudinal binding is less affected by the hydrolysis and protofilaments peel back into rings unraveling the microtubule; Homo sapiens [Bailey 2016]
- GTP hydrolysis occurs at a single exchangeable GTP-binding site which is at the interface between head-to-tail arranged heterodimer enzyme; Homo sapiens [Brannstrom 2003]
- efficiency of in vitro tubulin polymerization in solutions containing a non-hydrolyzable analogue of GTP, GpCpp, instead of GTP is much higher than that in the presence of GTP; Sus scrofa [Nakajima 2012]
- gamma-tubulin binds to mitochondrial DNA; Homo sapiens [Lindstroem 2018]
- the enzyme produces bundles of protofilaments in the presence of either GTP or Mg2+ions. But the formation of the higher size ordered structures required both GTP and Mg2+in vitro. It shows polymerization/depolymerization dynamics as a function of GTP and Mg2+. Nucleotide binding studies with GTP and ATP, overview; Deinococcus radiodurans [Modi 2014]
- the guanosine triphosphatase (GTPase) activity of FtsZ is highly conserved, and the binding and hydrolysis of GTP underlie the dynamic assembly and disassembly of FtsZ; Escherichia coli, Escherichia coli BW25113 [Yang 2017]
- ATP + H2O -> ADP + phosphate (hydrolyzed at a rate about half as fast like GTP); Bos taurus [Mejillano 1996]
- GTP + H2O -> GDP + phosphate; Saccharomyces cerevisiae, Homo sapiens, Rattus norvegicus, Bos taurus, Prosthecobacter sp., Capra hircus [Dougherty 2001, Brannstrom 2003, Buey 2006, Sontag 2005, Banerjee 2005]
- GTP + H2O -> GDP + phosphate (inverse isotope effect, reaction rate in D2O is twice the rate in H2O); Bos taurus [Mejillano 1996]
- GTP + H2O -> GDP + phosphate (recombinant tubulin homologue FtsZDr binds to GTP and shows GTPase activity, equirement of both Mg2+ and GTP for the polymerization of FtsZDr in higher ordered structure. The critical concentrationof FtsZDr required for GTPase activity is 0.0001 mM); Deinococcus radiodurans [Modi 2014]
- ITP + H2O -> IDP + phosphate (hydrolyzed at equivalent rates like GTP); Bos taurus [Mejillano 1996]
- XTP + H2O -> XDP + phosphate (hydrolyzed at a rate about half as fast like GTP); Bos taurus [Mejillano 1996]

Metals and ions:
- FtsZDr prefers Mg2+, followed by Co2+ for its GTPase activity. Mn2+ and Ni2+ support much lower GTPase activity, while GTP hydrolysis is nearly absent in the presence of Ca2+and Fe2+; Deinococcus radiodurans [Modi 2014]
- Ca2+ (calcium apparently competes for the magnesium binding site at the E-site to cause rapid hydrolysis of GTP to GDP); Homo sapiens [Bailey 2016]
- Ca2+ (induction of the GTPase activity of brain tubulin, inhibition of tubulin assembly, prevents tubulin polymerization and induces rapid depolymerization of preformed microtubules); Gallus gallus [Soto 1996]
- Co2+ (stimulates, can partially substitute for Mg2+); Deinococcus radiodurans [Modi 2014]
- Gd3+ (stimulates the GTPase activity of brain tubulin, inhibits tubulin polymerization and induce microtubule depolymerization); Gallus gallus [Soto 1996]
- K+ (K+ ion at the GTP binding site allows the positioning of one water molecule that interacts with catalytic residues D235 and D238, K+ ion stabilizes dimer (molecular dynamics simulations)); Methanocaldococcus jannaschii [Mendieta 2009]
- Mg2+; Bacillus thuringiensis, Methanocaldococcus jannaschii [Tang 2007, Mendieta 2009]
- Mg2+ (required); Sus scrofa, Saccharomyces cerevisiae, Homo sapiens [Nakajima 2012, Geyer 2015, Bailey 2016, Lindstroem 2018]
- Mg2+ (required for activity, strong increase which reaches a plateau at 4 mM MgCl2); Bos taurus [Perez-Ramirez 1994a]
- Mg2+ (required, best metal cofactor, equirement of both Mg2+ and GTP for the polymerization of FtsZDr in higher ordered structure); Deinococcus radiodurans [Modi 2014]
- Mn2+ (stimulates slightly, can partially substitute for Mg2+); Deinococcus radiodurans [Modi 2014]
- Na+ (Na+ destabilizes the dimer and does not allow the positioning of the catalytic water molecule (molecular dynamics simulations)); Methanocaldococcus jannaschii [Mendieta 2009]
- Na+ (required for nocodazole induced GTPase activity); Bos taurus [Mejillano 1996]
- Nd3+ (stimulates the GTP hydrolysis, inhibits tubulin polymerization and induces microtubule depolymerization); Gallus gallus [Soto 1996]
- Ni2+ (stimulates slightly, can partially substitute for Mg2+); Deinococcus radiodurans [Modi 2014]

Activators (+):
- N-[2-[(4-hydroxyphenyl)amino]-3-pyridinyl]-4-methoxybenzenesulfonamide and N-(3-fluoro-4-methoxyphenyl)pentafluorobenzenesulfonamide are unable to modulate GTPase activity of tubulin; Capra hircus [Banerjee 2005]
- alpha-tubulin is a GTPase activating protein that stimulates GTP hydrolysis in beta-tubulin, alpha-tubulin mutants D252A and E255A create create poisonous proteins that cause lethality, micrtubule dynamics cease; Saccharomyces cerevisiae [Anders 2001]
- 2,3,4-trimethoxy-4'-(carbomethoxy)-1,1'-biphenyl; Bos taurus [Perez-Ramirez 1994b]
- 2,3,4-trimethoxy-4'-(carbomethoxy)-1,1'-biphenyl (initiation of the GTPase); Bos taurus [Perez-Ramirez 1994a]
- allocolchicine; Bos taurus [Perez-Ramirez 1994a, Perez-Ramirez 1994b]
- ATP (ATP interacts with FtsZDr and stimulates its GTPase activity by about 2fold possibly by increasing both substrate affinity and rate of reaction); Deinococcus radiodurans [Modi 2014]
- Colchicine; Rattus norvegicus, Bos taurus [Best 1996, Banerjee 1997, Wang 2007]
- Colchicine (enhances GTPase activity of tubulin); Capra hircus [Banerjee 2005]
- Colchicine (induced by all colchicine analogues that contain rings A, C or C'); Bos taurus [Perez-Ramirez 1994a]
- Colchicine (induces GTPase activity); Bos taurus [Monasterio 1987, Perez-Ramirez 1994a, Mejillano 1996]
- dimethyl sulfoxide (cosolvent stabilizes tubulin); Bos taurus [Perez-Ramirez 1994a]
- glycerol (cosolvent stabilizes tubulin, GTP hydrolysis increases by addition of 3.4 M); Bos taurus [Perez-Ramirez 1994a]
- glycerol (induces polymerization); Rattus norvegicus [Best 1996]
- Gsalpha (Gsalpha facilitates GTP hydrolysis on tubulin, which leads to microtubule depolymerization by increased GTPase activation on tubulin); Ovis aries [Layden 2008]
- nocodazole (induced by this antimitotic drug, GTP hydrolysis rate stimulated four-to fivefold); Bos taurus [Mejillano 1996]
- quercetin (0.05 mM, stimulates GTPase activity about 8fold, but inhibits polymerization of microtubules and specifically inhibits colchicine binding to tubulin); Capra hircus [Gupta 2002]
- sodium glutamate (cosolvent stabilizes tubulin); Bos taurus [Perez-Ramirez 1994a]
- stathmin-like domains; Bos taurus [Wang 2007]
- sucrose (cosolvent stabilizes tubulin); Bos taurus [Perez-Ramirez 1994a]
- tubulin folding cofactor (GTPase activating proteins A, B, C and D); Bos taurus [Tian 1999]

Inhibitors (-):
- a class of destabilizers consists of the microtubule-severing enzymes from the ATPases associated with various cellular activities (AAA+) family of ATP-enzymes. GTP-driven microtubule dynamics are coupled to ATP-driven destabilization by severing enzymes, examples and mechanism, detailed overview; Homo sapiens [Bailey 2016]
- the phosphorylated protein shows hardly any activity; Mycobacterium tuberculosis [Thakur 2006]
- Br-; Sus scrofa [Nakajima 2012]
- citral dimethyl acetal (CDA, impairs the GTPase activity of gamma-tubulin); Homo sapiens [Lindstroem 2018]
- Cl- (enhancement of tubulin polymerization by Cl--induced blockade of intrinsic GTPase. GTPase activity of tubulin is lower (2/3-fold) in Cl--containing solutions than that in Cl--free solutions containing Br- or NO3-); Sus scrofa [Nakajima 2012]
- Colchicine (a small molecule inhibitor that binds to tubulin dimers rendering them unable to incorporate into filaments. It does not destabilize actively, but rather inhibit repolymerization after regular depolymerization); Homo sapiens [Bailey 2016]
- curcumin; Capra hircus [Gupta 2006]
- diethyldicarbonate (inhibits GTP hydrolysis, but not the assembly reaction); Bos taurus [Mejillano 1996]
- EDTA (strong inhibition at 2 mM); Deinococcus radiodurans [Modi 2014]
- GDP; Bos taurus, Sus scrofa [Caplow 1990]
- GTP (inhibitory effect produced at concentrations above 3 mM, above 5 mM leads to depolymerization of microtubules); Bos taurus [Monasterio 1987]
- guanosine 5'-(gamma-fluorotriphosphate) (reversible competitive dead-end inhibitor); Bos taurus [Monasterio 1987]
- guanosine 5'-(gamma-thiotriphosphate) (inhibits both tubulin polymerization and GTP hydrolysis); Bos taurus [Monasterio 1987]
- N-ethylmaleimide (inhibits GTP hydrolysis, but not the assembly reaction); Bos taurus [Mejillano 1996]
- N-terminal part of stathimin like-domains; Bos taurus [Wang 2007]
- NO3-; Sus scrofa [Nakajima 2012]
- rotenone (rotenone inhibits both the assembly and the GTP hydrolysis rate of microtubules in vitro); Capra hircus [Srivastava 2007]
- tubulin (unassembled tubulin denatures relatively easily, and the denatured tubulin can inhibit the assembly itself); Mus musculus [Xi 2006]
- vinblastine; Bos taurus [Wang 2007]
- vinblastine (a small molecule inhibitor that binds to tubulin dimers rendering them unable to incorporate into filaments. It does not destabilize actively, but rather inhibit repolymerization after regular depolymerization); Homo sapiens [Bailey 2016]

KM:
- Michaelis-Menten kinetics; Deinococcus radiodurans [Modi 2014]
- 0.008 mM for GTP (induced by allocolchicine); Bos taurus [Perez-Ramirez 1994a]
- 0.009 mM for GTP; Bos taurus [Monasterio 1987]
- 0.009 mM for GTP (induced by colchicine); Bos taurus [Perez-Ramirez 1994a]
- 0.01 mM for GTP (induced by 2,3,4-trimethoxy-4'-(carbomethoxy)-1,1'-biphenyl); Bos taurus [Perez-Ramirez 1994a]
- 0.011 mM for GTP (induced by 2,3,4-trimethoxy-4'-acetyl-1,1'-biphenyl); Bos taurus [Perez-Ramirez 1994a]
- 0.012 mM for GTP (induced by 2-methoxy-5-(2,3,4-trimethoxyphenyl)-2,4,6-cycloheptatrien-1-one); Bos taurus [Perez-Ramirez 1994a]
- 0.015 mM for GTP (induced by 2,3,4,4-tetramethoxy-1,1'-biphenyl); Bos taurus [Perez-Ramirez 1994a]
- 0.042 mM for GTP; Escherichia coli, Mycobacterium tuberculosis [Thakur 2006]
- 1.2-4.8 mM for GTP; Bos taurus [Monasterio 1987]

kcat:
- 0.000037 s-1 for GTP (tubulin, ligand podophylotoxin); Bos taurus [Wang 2007]
- 0.000053 s-1 for GTP (tubulin in complex with T2R, ligand podophylotoxin); Bos taurus [Wang 2007]
- 0.000055 s-1 for GTP (tubulin); Bos taurus [Wang 2007]
- 0.000056 s-1 for GTP (tubulin in complex with T2R); Bos taurus [Wang 2007]
- 0.000125 s-1 for GTP (tubulin, ligand colchicine); Bos taurus [Wang 2007]
- 0.0002 s-1 for GTP (in 0.01 M sodium phosphate and 4 mM MgCl2, pH 7); Bos taurus [Perez-Ramirez 1994a]
- 0.000233 s-1 for GTP; Bos taurus [Monasterio 1987]
- 0.000258 s-1 for GTP (tubulin in complex with T2R, ligand colchicine); Bos taurus [Wang 2007]
- 0.00037 s-1 for GTP (tubulin in complex with Rhe1, ligand colchicine); Bos taurus [Wang 2007]
- 0.0067 s-1 for GTP (activity of BtubB, the activity increases to 0.022 per sec when mixed 1:1 with BtubA); Prosthecobacter sp. [Sontag 2005]
- 0.0077 s-1 for GTP (in the presence of alphaA-crystallin); Bos taurus [Xi 2006]
- 0.008 s-1 for GTP (in the presence of alphaB-crystallin); Bos taurus [Xi 2006]
- 0.0083 s-1 for GTP; Bos taurus [Xi 2006]
- 0.022 s-1 for GTP (activity of BtubB when mixed 1:1 with BtubA); Prosthecobacter sp. [Sontag 2005]
- 100 s-1 for GTP (pH 6.8, 30°C, mutant T143G); Saccharomyces cerevisiae [Dougherty 2001]
- 1500 s-1 for GTP (pH 6.8, 30°C, wild-type); Saccharomyces cerevisiae [Dougherty 2001]

Specific activity:
- 1.051 nmol phosphate/min/nmol FtsZ, purified recombinant enzyme, pH 7.5, 37°C; Deinococcus radiodurans [Modi 2014]
- 2-20 µmol/min/mg; Bos taurus [Perez-Ramirez 1994a]
- 5.6 µmol/min/mg (in the presence of 50 microM curcumin); Capra hircus [Gupta 2006]
- 7.1 µmol/min/mg; Capra hircus [Gupta 2006]

Function:
- determination of Z-ring dynamics in live Escherichia coli strain BW25113 cells by using total internal reflection fluorescence (TIRF) microscopy to monitor the fluorescence of an FtsZ-GFP fusion protein. Mutants lacking one of the proteins that regulates the Z-ring (SlmA, SulA, MinC, ClpX, and ClpP) or stabilizes it (ZapA, ZapB, ZapC, ZapD, and MatP) also display wild-type Z-ring behavior. Thus, Z-ring dynamics are likely due to FtsZ's intrinsic polymerization properties, which are related to its GTPase activity. Z-ring dynamics were significantly reduced in mutants with lower GTPase activity; Escherichia coli [Yang 2017]
- evolution (tubulin comes as a heterodimer of alpha and beta forms While there is only 45% amino-acid sequence similarity between alpha and beta tubulin isoforms, the three-dimensional structures of the monomers are very similar, each consisting of three domains of similar length and secondary structure composition: the N-terminal, the middle, and the C-terminal domain. Both alpha and beta bind GTP); Homo sapiens [Bailey 2016]
- malfunction (enhancement of tubulin polymerization by Cl--induced blockade of intrinsic GTPase); Sus scrofa [Nakajima 2012]
- malfunction (in FtsZ mutants with severely reduced treadmilling, the spatial distribution of septal synthesis and the molecular composition and ultrastructure of the septal cell wall are substantially altered. Z-ring dynamics are significantly reduced in mutants with lower GTPase activity. In addition, the subunit exchange rate constants (kex) of these mutants decreases with kcat in a manner consistent with coupling to GTP hydrolysis. FtsZ GTPase mutants change the spatial distribution pattern but not the rate of septal PG synthesis); Escherichia coli [Yang 2017]
- malfunction (reduced levels of gamma-tubulin or impairment of its GTPase domain disrupts the mitochondrial network and alters both their respiratory capacity and the expression of mitochondrial-related genes. By contrast, reduced mitochondrial number or increased protein levels of gamma-tubulin DNA-binding domain enhance the association of gamma-tubulin with mitochondria. Increased mitochondria protein transport and low cellular mitochondria content affect the gamma-tubulin meshwork. Sg-mediated knockdown of gamma-tubulin affects the activity of the mitochondria, but not the structure of the endoplasmic reticulum); Homo sapiens [Lindstroem 2018]
- malfunction (the buried mutation T238A in alphabeta-tubulin yields microtubules with dramatically reduced shrinking rate and catastrophe frequency, the mutation uncouples the tubulin conformational and GTPase cycles, revealing allosteric control of microtubule dynamics. The mutation causes these effects by suppressing a conformational change that normally occurs in response to GTP hydrolysis in the lattice, without detectably changing the conformation of unpolymerized alphabetab-tubulin. The mutation predominantly affects post-GTPase conformational and dynamic properties of microtubules, phenotype, overview); Saccharomyces cerevisiae [Geyer 2015]
- metabolism (gamma-tubulin forms a cellular meshwork of gamma-strings and gamma-tubules. While gamma-tubules are polar cytosolic filaments within the gamma-string meshwork, gamma-strings are detected in both the cytoplasm and the nucleus and are formed of non-polar protein threads that cross the double membrane of the nuclear envelope. The gamma-string meshwork forms a boundary around chromatin, which coordinates cytosolic and nuclear events during mitosis by assuring that a nuclear envelope forms around daughter chromosomes. The gamma-tubulin meshwork may be a dynamic network that contributes to cellular homeostasis); Homo sapiens [Lindstroem 2018]
- metabolism (microtubule dynamic instability depends on the GTPase activity of the polymerizing alphabeta-tubulin subunits, which cycle through at least three distinct conformations as they move into and out of microtubules. This conformational cycle contributes to microtubule growing, shrinking, and switching); Saccharomyces cerevisiae [Geyer 2015]
- metabolism (the enzyme is involved in the mechanisms underlying regulation of cell division in response to DNA damage); Deinococcus radiodurans [Modi 2014]
- physiological function (FtsZDr, a tubulin homologue in radioresistant bacterium Deinococcus radiodurans, is characterized as a GTPase exhibiting polymerization/depolymerization dynamics in vitro and FtsZ ring formation in vivo); Deinococcus radiodurans [Modi 2014]
- physiological function (a part of stimulatory effects of Cl- on in vitro tubulin polymerization is mediated via an inhibitory effect on GTPase activity of tubulin, although Cl- also regulates in vitro tubulin polymerization by factors other than an inhibitory effect on GTPase activity); Sus scrofa [Nakajima 2012]
- physiological function (an important regulator of microtubule dynamics during cell division is the protein gamma-tubulin. gamma-Tubulin expression and its GTPase domain are necessary for the organization of mitochondria in tubular structures. In the cell, gamma-tubulin establishes a cellular network of threads named the gamma-string meshwork. gamma-Strings have the ability to connect the cytoplasm and the mitochondrial DNA together. gamma-Tubulin has a role in the maintenance of the mitochondrial network and functions. The endoplasmic reticulum is not affected by gamma-tubulin. gamma-Tubulin provides a cytoskeletal element that gives form to the mitochondrial network. gamma-Tubulin regulates the expression of mitochondrial genes, overview of upregulated mitochondria-related genes. It affects the replication of mitochondrial DNA); Homo sapiens [Lindstroem 2018]
- physiological function (microtubules are amazing filaments made of GTPase enzymes that store energy used for their own selfdestruction to cause a stochastically driven dynamic called dynamic instability. Dynamic instability can be reproduced in vitro with purified tubulin, but the dynamics do not mimic that observed in cells. This is because stabilizers, e.g. paclitaxel, and destabilizers, e.g. Ca2+, act to alter microtubule dynamics. Another class of destabilizers consists of the microtubule-severing enzymes from the ATPases associated with various cellular activities (AAA+) family of ATP-enzymes. GTP-driven microtubule dynamics are coupled to ATP-driven destabilization by severing enzymes. The GTP enzyme that polymerizes into the microtubules is called tubulin, which comes as a heterodimer of alpha and beta forms. Tubulin controls microtubule dynamics, analysis of GTP hydrolysis on reconstructed microtubules, mechanism, overview); Homo sapiens [Bailey 2016]
- physiological function (the enzyme activity is esentially coupled to the alphabeta-tubulin conformational cycle that contributes to microtubule dynamics, overview. alphabeta-Tubulin conformational changes occur as a consequence of GTP hydrolysis deeper in the microtubule lattice); Saccharomyces cerevisiae [Geyer 2015]
- physiological function (the tubulin homologue FtsZ is the central component of the cell division machinery in nearly all walled bacterial species. During division, FtsZ polymerizes on the cytoplasmic face of the inner membrane to form a ring-like structure, the Z-ring, and recruits more than 30 proteins to the division site. Many of these proteins are involved in septal synthesis of the peptidoglycan (PG) cell wall. The guanosine triphosphatase (GTPase) activity of FtsZ is highly conserved, and the binding and hydrolysis of GTP underlie the dynamic assembly and disassembly of FtsZ. Exceptionally, in Escherichia coli the GTPase activity of FtsZ appears nonessential for cell division and does not dictate the cell constriction rate. In Escherichia coli cells, FtsZ exhibits dynamic treadmilling predominantly determined by its guanosine triphosphatase activity. The treadmilling dynamics direct the processive movement of the septal cell wall synthesis machinery but do not limit the rate of septal synthesis. FtsZ treadmilling provides a mechanism for achieving uniform septal cell wall synthesis to enable correct polar morphology); Escherichia coli [Yang 2017]

Enzyme: EC 3.6.5.6: tubulin GTPase.
Class: Hydrolases > Acting on acid anhydrides > Acting on GTP to facilitate cellular and subcellular movement
Synonyms: atypical GTPase, BtubB, EC 3.6.1.51, eFtsZ, FtsZ, FtsZ tubulin-like protein, FtsZDr, GTP phosphohydrolase, GTPase, guanine triphosphatase, guanosine 5'-triphosphatase, guanosine triphosphatase, mFtsZ, ORF156, ribosomal GTPase, tubulin GTPase, tubulin-colchicine GTPase
KEGG pathways: Purine metabolism
Protein:
- Bos taurus, Capra hircus, Homo sapiens, Saccharomyces cerevisiae, Rattus norvegicus, Prosthecobacter sp., Ovis aries, Mus musculus, Escherichia coli, Mycobacterium tuberculosis, Sus scrofa [Caplow 1990, Gupta 2002, Brannstrom 2003, Anders 2001, Buey 2006, Nogales 2006, Sontag 2005, Banerjee 2005, Wang 2007, Layden 2008, Xi 2006, Gupta 2006, Srivastava 2007, Thakur 2006, Inoue 2009, Cormier 2009, Nakajima 2012, Geyer 2015]
- Bacillus thuringiensis subsp. israelensis; Bacillus thuringiensis [Tang 2007]
- beta-tubulin; Saccharomyces cerevisiae [Dougherty 2001]
- bovine; Bos taurus [Roychowdhury 1994, Sage 1995, Mejillano 1996, Banerjee 1997, Roychowdhury 1999]
- calf; Bos taurus [Monasterio 1987, Perez-Ramirez 1994a, Perez-Ramirez 1994b, Tian 1999]
- chicken; Gallus gallus [Burns 1991, Roychowdhury 1994, Sage 1995, Soto 1996, Tian 1999]
- mouse; Mus musculus [Tian 1999]
- pig; Sus scrofa [Caplow 1990]
- rat; Rattus norvegicus [Best 1996]
- sheep; Ovis aries [Roychowdhury 1999]
- yeast; Saccharomyces cerevisiae [Sage 1995]
- ftsZ (P0A9A6); Escherichia coli, Escherichia coli BW25113 [Yang 2017]
- ftsZ (Q9RWN5) (gene ftsZ or DR 0631); Deinococcus radiodurans [Modi 2014]
- ftsZ1 (Q57816); Methanocaldococcus jannaschii [Mendieta 2009]
- TUBG1 (P23258) (tubulin gamma-1 chain); Homo sapiens [Bailey 2016, Lindstroem 2018]

References:
[Monasterio 1987] Monasterio, O.; Timasheff, S.N. Inhibition of tubulin self-assembly and tubulin-colchicine GTPase activity by guanosine 5'-(gamma-fluorotriphosphate) (1987), Biochemistry, 26, 6091-6099.
[Caplow 1990] Caplow, M.; Shanks, J. Mechanism of the microtubule GTPase reaction (1990), J. Biol. Chem., 265, 8935-8941.
[Burns 1991] Burns, R.G. Kinetics of GTP hydrolysis during the assembly of chick brain MAP-tubulin microtubule protein (1991), Biochem. J., 277, 239-243.
[Roychowdhury 1994] Roychowdhury, S.; Rasenick, M.M. Tubulin-G protein association stabilizes GTP binding and activates GTPase: Cytoskeletal participation in neuronal signal transduction (1994), Biochemistry, 33, 9800-9805.
[Perez-Ramirez 1994a] Perez-Ramirez, B.; Shearwin, K.E.; Timasheff, S.N. The colchicine-induced GTPase activity of tubulin: State of the product. Activation by microtubule-promoting cosolvents (1994), Biochemistry, 33, 6253-6261.
[Perez-Ramirez 1994b] Perez-Ramirez, B.; Timasheff, S.N. Cosolvent modulation of the tubulin-colchicine GTPase-activating conformational change: Strength of the enzymatic activity (1994), Biochemistry, 33, 6262-6267.
[Sage 1995] Sage, C.R.; Dougherty, C.A.; Davis, A.S.; Burns, R.G.; Wilson, L.; Farrell, K.W. Site directed mutagenesis of putative GTP-binding sites of yeast beta-tubulin: Evidence that alpha-, beta-, and gamma-tubulins are atypical GTPases (1995), Biochemistry, 34, 7409-7419.
[Mejillano 1996] Mejillano, M.R.; Shivanna, B.D.; Himes, R.H. Studies on the nocodazole-induced GTPase activity of tubulin (1996), Arch. Biochem. Biophys., 336, 130-138.
[Soto 1996] Soto, C.; Rodriguez, P.H.; Monasterio, O. Calcium and gadolinium ions stimulate the GTPase activity of purified chicken brain tubulin through a conformational change (1996), Biochemistry, 35, 6337-6344.
[Best 1996] Best, A.; Ahmed, S.; Kozma, R.; Lim, L. The ras-related GTPase Rac1 binds tubulin (1996), J. Biol. Chem., 271, 3756-3762.
[Banerjee 1997] Banerjee, A. Differential effects of colchicine and its B-ring modified analog MTPT on the assembly-independent GTPase activity of purified beta-tubulin isoforms from bovine brain (1997), Biochem. Biophys. Res. Commun., 231, 698-700.
[Tian 1999] Tian, G.; Bhamidipati, A.; Cowan, N.J.; Lewis, S.A. Tubulin folding cofactors as GTPase-activating proteins (1999), J. Biol. Chem., 274, 24054-24058.
[Roychowdhury 1999] Roychowdhury, S.; Panda, D.; Wilson, L.; Rasenick, M.M. G Protein alpha subunits activate tubulin GTPase and modulate microtubule polymerization dynamics (1999), J. Biol. Chem., 274, 13485-13490.
[Dougherty 2001] Dougherty, C.A.; Sage, C.R.; Davis, A.; Farrell, K.W. Mutation in the beta-tubulin signature motif suppresses microtubule GTPase activity and dynamics, and slows mitosis (2001), Biochemistry, 40, 15725-15732.
[Gupta 2002] Gupta, K.; Panda, D. Perturbation of microtubule polymerization by quercetin through tubulin binding: a novel mechanism of its antiproliferative activity (2002), Biochemistry, 41, 13029-13038.
[Brannstrom 2003] Brannstrom, K.; Segerman, B.; Gullberg, M. Molecular dissection of GTP exchange and hydrolysis within the ternary complex of tubulin heterodimers and Op18/stathmin family members (2003), J. Biol. Chem., 278, 16651-16657.
[Anders 2001] Anders, K.R.; Botstein, D. Dominant-lethal alpha-tubulin mutants defective in microtubule depolymerization in yeast (2001), Mol. Biol. Cell, 12, 3973-3986.
[Buey 2006] Buey, R.M.; Diaz, J.F.; Andreu, J.M. The nucleotide switch of tubulin and microtubule assembly: a polymerization-driven structural change (2006), Biochemistry, 45, 5933-5938.
[Nogales 2006] Nogales, E.; Wang, H.W. Structural mechanisms underlying nucleotide-dependent self-assembly of tubulin and its relatives (2006), Curr. Opin. Struct. Biol., 16, 221-229.
[Sontag 2005] Sontag, C.A.; Staley, J.T.; Erickson, H.P. In vitro assembly and GTP hydrolysis by bacterial tubulins BtubA and BtubB (2005), J. Cell Biol., 169, 233-238.
[Banerjee 2005] Banerjee, M.; Poddar, A.; Mitra, G.; Surolia, A.; Owa, T.; Bhattacharyya, B. Sulfonamide drugs binding to the colchicine site of tubulin: thermodynamic analysis of the drug-tubulin interactions by isothermal titration calorimetry (2005), J. Med. Chem., 48, 547-555.
[Wang 2007] Wang, C.; Cormier, A.; Gigant, B.; Knossow, M. Insight into the GTPase activity of tubulin from complexes with stathmin-like domains (2007), Biochemistry, 46, 10595-10602.
[Layden 2008] Layden, B.T.; Saengsawang, W.; Donati, R.J.; Yang, S.; Mulhearn, D.C.; Johnson, M.E.; Rasenick, M.M. Structural model of a complex between the heterotrimeric G protein, Gsalpha, and tubulin (2008), Biochim. Biophys. Acta, 1783, 964-973.
[Xi 2006] Xi, J.H.; Bai, F.; McGaha, R.; Andley, U.P. Alpha-crystallin expression affects microtubule assembly and prevents their aggregation (2006), FASEB J., 20, 846-857.
[Gupta 2006] Gupta, K.K.; Bharne, S.S.; Rathinasamy, K.; Naik, N.R.; Panda, D. Dietary antioxidant curcumin inhibits microtubule assembly through tubulin binding (2006), FEBS J., 273, 5320-5332.
[Srivastava 2007] Srivastava, P.; Panda, D. Rotenone inhibits mammalian cell proliferation by inhibiting microtubule assembly through tubulin binding (2007), FEBS J., 274, 4788-4801.
[Tang 2007] Tang, M.; Bideshi, D.K.; Park, H.W.; Federici, B.A. Iteron-binding ORF157 and FtsZ-like ORF156 proteins encoded by pBtoxis play a role in its replication in Bacillus thuringiensis subsp. israelensis (2007), J. Bacteriol., 189, 8053-8058.
[Thakur 2006] Thakur, M.; Chakraborti, P.K. GTPase activity of mycobacterial FtsZ is impaired due to its transphosphorylation by the eukaryotic-type Ser/Thr kinase, PknA (2006), J. Biol. Chem., 281, 40107-40113.
[Inoue 2009] Inoue, I.; Ino, R.; Nishimura, A. New model for assembly dynamics of bacterial tubulin in relation to the stages of DNA replication (2009), Genes Cells, 14, 435-444.
[Cormier 2009] Cormier, A.; Clement, M.J.; Knossow, M.; Lachkar, S.; Savarin, P.; Toma, F.; Sobel, A.; Gigant, B.; Curmi, P.A. The PN2-3 domain of centrosomal P4.1-associated protein implements a novel mechanism for tubulin sequestration (2009), J. Biol. Chem., 284, 6909-6917.
[Mendieta 2009] Mendieta, J.; Rico, A.I.; Lopez-Vinas, E.; Vicente, M.; Mingorance, J.; Gomez-Puertas, P. Structural and functional model for ionic (K(+)/Na(+)) and pH dependence of GTPase activity and polymerization of FtsZ, the prokaryotic ortholog of tubulin (2009), J. Mol. Biol., 390, 17-25.
[Nakajima 2012] Nakajima, K.; Niisato, N.; Marunaka, Y. Enhancement of tubulin polymerization by Cl--induced blockade of intrinsic GTPase (2012), Biochem. Biophys. Res. Commun., 425, 225-229.
[Geyer 2015] Geyer, E.A.; Burns, A.; Lalonde, B.A.; Ye, X.; Piedra, F.A.; Huffaker, T.C.; Rice, L.M. A mutation uncouples the tubulin conformational and GTPase cycles, revealing allosteric control of microtubule dynamics (2015), eLife, 4, e10113.
[Modi 2014] Modi, K.M.; Tewari, R.; Misra, H.S. FtsZDr, a tubulin homologue in radioresistant bacterium Deinococcus radiodurans is characterized as a GTPase exhibiting polymerization/depolymerization dynamics in vitro and FtsZ ring formation in vivo (2014), Int. J. Biochem. Cell Biol., 50, 38-46.
[Bailey 2016] Bailey, M.E.; Jiang, N.; Dima, R.I.; Ross, J.L. Microtubule severing enzymes couple ATPase activity with tubulin GTPase spring loading (2016), Biopolymers, 105, 547-556 .
[Lindstroem 2018] Lindstroem, L.; Li, T.; Malycheva, D.; Kancharla, A.; Nilsson, H.; Vishnu, N.; Mulder, H.; Johansson, M.; Rossello, C.A.; Alvarado-Kristensson, M. The GTPase domain of gamma-tubulin is required for normal mitochondrial function and spatial organization (2018), Commun. Biol., 1, 37 .
[Yang 2017] Yang, X.; Lyu, Z.; Miguel, A.; McQuillen, R.; Huang, K.C.; Xiao, J. GTPase activity-coupled treadmilling of the bacterial tubulin FtsZ organizes septal cell wall synthesis (2017), Science, 355, 744-747 .